MNXR147415: 3-oxoacid CoA-transferase

Reaction: succinyl-CoA + a 3-oxoacid = succinate + a 2,3,4-saturated 3-oxoacyl-CoA
Not balanced or not checked.
Compounds:
- succinyl-CoA (MNXM1104774; chebi:57292), C25H35N7O19P3S, charge -5, SMILES CC(C)(COP(=O)([O-])OP(=O)([O-])OC[C@H]1O[C@@H](N2C=NC3=C2N=CN=C3N)[C@H](O)[C@@H]1OP(=O)([O-])[O-])[C@@H](O)C(=O)NCCC(=O)NCCSC(=O)CCC(=O)[O-]
- a 3-oxoacid (MNXM729544; metacycM:CPD-12642), C4H4O3*, charge -1, SMILES [*]CC(=O)CC(=O)[O-]
- succinate (MNXM25; chebi:30031), C4H4O4, charge -2, SMILES O=C([O-])CCC(=O)[O-]
- a 2,3,4-saturated 3-oxoacyl-CoA (MNXM728002; metacycM:3-KETOACYL-COA), C25H35N7O18P3S*, charge -4, SMILES [*]CC(=O)CC(=O)SCCNC(=O)CCNC(=O)[C@H](O)C(C)(C)COP(=O)([O-])OP(=O)([O-])OC[C@H]1O[C@@H](N2C=NC3=C2N=CN=C3N)[C@H](O)[C@@H]1OP(=O)([O-])[O-]
EC numbers: 2.8.3.5 (3-oxoacid CoA-transferase)

The same reaction in each source database:
- MetaCyc 3-OXOACID-COA-TRANSFERASE-RXN: succinyl-CoA + a 3-oxoacid <=> succinate + a 2,3,4-saturated 3-oxoacyl-CoA
